Text mining of the figure suggests these Homo sapiens genes: EGF, ESM1, EGFR, DLL4, TAB2, STAT3, TAB1, TAB3, MTOR, VWF

Caption: Roles and mechanisms of ESM1 in tumor angiogenesis. Solid lines indicate demonstrated mechanisms and dashed lines indicate possible mechanisms. ESM1 activates the NF-κB pathway in two ways: Via the upregulation of TNF-α and IL-8, and via promotion of binding between VEGF and VEGFR2. The activated NF-κB upregulates VEGF via the transcription factor HIF-1α, thereby promoting angiogenesis. ESM1 also activates the PI3K/AKT/mTOR pathway to upregulate MMPs, VEGF and HIF-1α by facilitating the binding of VEGF with VEGFR2. Regarding EGF and its receptor EGFR, ESM1 not only directly binds to EGFR but also facilitates the binding of EGF to EGFR, leading to activation of the EGFR signaling pathway. The activated EGFR, in turn, increases ESM1 expression through the JAK/STAT3 and ERK/ELK pathways, establishing a regulatory loop between ESM1 and EGFR. Increased ESM1 also upregulates angiogenesis-related factors such as VEGFR1, VEGFR2, EGFR and VWF, thereby promoting angiogenesis. In addition, activated EGFR can upregulate HIF-1α and MMPs through the PI3K/AKT/mTOR pathway. In the MAPK pathway, ESM1 increases the expression of VEGF through ERK, JNK and p38. As for the Notch pathway, the ligand DLL4 is upregulated by ESM1, thereby inhibiting VEGF expression. ESM1, endothelial cell specific molecule-1; NF-κB, nuclear factor-κB; TNF-α, tumor necrosis factor-α; IL-8, interleukin-8; VEGF, vascular endothelial growth factor; VEGFR1/2, VEGF receptor 1/2; PI3K, phosphoinositide 3-kinase; mTOR, mammalian target of rapamycin; MMPs, matrix metalloproteinases; HIF-1α, hypoxia-inducible factor-1α; EGF, epidermal growth factor; EGFR, EGF receptor; JAK, Janus kinase; STAT3, signal transducer and activator of transcription 3; ERK, extracellular signal-regulated kinase; ELK, ETS-like kinase; JNK, c-Jun N-terminal kinase; VWF, von Willebrand factor; DLL4, d-like ligand 4; P, phosphorylated; TAB1-3, TAK1-binding protein 1–3; TAK1, transforming growth factor-b-activated kinase 1; RAS, rat sarcoma; RAF, rapidly accelerated fibrosarcoma; MEK/MKK, mitogen-activated protein kinase kinase; NICD, Notch intracellular domain
Paper: Roles of endothelial cell specific molecule‑1 in tumor angiogenesis (Review). Jie Zhou, et al. Oncol Lett. 2024 Mar;27(3). PMC10865172, F3
Pathway figure: Roles and mechanisms of ESM1 in tumor angiogenesis
